Organism: Mus musculus
Assembly: Homotrimer

Components:
Col16a1 (Collagen alpha-1(XVI) chain, UniProt Q8BLX7), 3 copies

Evidence: biological system reconstruction evidence based on inference from background scientific knowledge used in manual assertion (ECO:0005547)
References: PMID 1916105, PMID 17876790

Complex: Collagen type XVI trimer
Complex Portal accession: CPX-2994
Also called: Type XVI collagen

Fibril-associated collagen with interrupted triple helices (FACIT) found in association with fibril-forming collagens such as type I and II, and serve to maintain the integrity of the extracellular matrix. Involved in mediating cell attachment and inducing integrin-mediated cellular reactions, such as cell spreading and alterations in cell morphology.

Properties: Triple-helices consisting of about 1000 amino acids per chain forming a coiled coil structure. Each polypeptide forms a left-handed helix in which every third residue, glycine, comes into the centre of the superhelix.

Gene Ontology: extracellular matrix structural constituent (GO:0005201); collagen type XVI trimer (GO:0005597); integrin binding (GO:0005178)